Hamp (MGI:MGI:1933533)
Organism: Mus musculus
Type: Gene Ontology causal activity model

Annotated activities:
- Hamp has copper ion binding [PMID 20113314]
- Hamp acts causally upstream of or within positive regulation of macrophage activation [PMID 22383698]
- Hamp acts causally upstream of or within negative regulation of inflammatory response [PMID 20530874]
- Hamp acts causally upstream of or within multicellular organismal-level iron ion homeostasis [PMID 22128145]
- Hamp acts causally upstream of or within negative regulation of bone resorption [PMID 24561287]
- Hamp acts causally upstream of or within positive regulation of transcription by RNA polymerase II (input Il7; input Il7r) [PMID 18800028]
- Hamp acts causally upstream of or within cell surface receptor signaling pathway via JAK-STAT (occurs in macrophage) [PMID 20530874]
- Hamp acts causally upstream of or within defense response to bacterium [PMID 11113131]
- Hamp acts causally upstream of or within defense response to fungus [PMID 2995362]
- Hamp acts causally upstream of or within multicellular organismal-level iron ion homeostasis (occurs in liver) [PMID 24646470]
- Hamp acts causally upstream of or within negative regulation of iron ion transmembrane transport (occurs in erythroblast) [PMID 21700773]
- Hamp acts causally upstream of or within positive regulation of protein catabolic process [PMID 21700773]
- Hamp acts causally upstream of or within myeloid cell homeostasis [PMID 24357729]
Other statements:
- Hamp (located in extracellular region (part of serum)) [PMID 24357728]
- Hamp (located in nucleus) [PMID 11113132]